Reactions of EC class 6.2.1 outside named pathways (BKMS-react) (part 2 of 2)

103. L-threonine + [PmsG non-ribosomal peptide synthase] + ATP = L-threonyl-[PmsG non-ribosomal peptide synthase] + AMP + diphosphate
   enzyme: L-threonine-[L-threonyl-carrier protein] ligase (EC 6.2.1.70)
   note: natural substrates, generic, protein
   ids: MetaCyc RXN-19441
104. 2,3-dihydroxybenzoate + holo-[2,3-dihydroxybenzoyl-carrier protein] + ATP = 2,3-dihydroxybenzoyl-[2,3-dihydroxybenzoyl-carrier protein] + AMP + diphosphate
   enzyme: 2,3-dihydroxybenzoate-[aryl-carrier protein] ligase (EC 6.2.1.71)
   note: natural substrates, protein
   ids: MetaCyc RXN-19445
105. 2,3-dihydroxybenzoate + holo-[VibB aryl-carrier protein] + ATP = 2,3-dihydroxybenzoyl-[VibB] + AMP + diphosphate
   enzyme: 2,3-dihydroxybenzoate-[aryl-carrier protein] ligase (EC 6.2.1.71)
   note: natural substrates, generic, protein
   ids: MetaCyc RXN-19448
106. 2,3-dihydroxybenzoate + holo-[DhbB aryl-carrier protein] + ATP = 2,3-dihydroxybenzoyl-[DhbB aryl-carrier protein] + AMP + diphosphate
   enzyme: 2,3-dihydroxybenzoate-[aryl-carrier protein] ligase (EC 6.2.1.71)
   note: natural substrates, generic, protein
   ids: MetaCyc RXN-19450
107. L-threonine + [DhbF non-ribosomal peptide synthase] + ATP = L-threonyl-[DhbF non-ribosomal peptide synthase] + AMP + diphosphate
   enzyme: L-threonine-[L-threonyl-carrier protein] ligase (EC 6.2.1.70)
   note: natural substrates, generic, protein
   ids: MetaCyc RXN-19451
108. glycine + [DhbF non-ribosomal peptide synthase] + ATP = glycyl-[DhbF non-ribosomal peptide synthase] + AMP + diphosphate
   enzyme: glyine---[glycyl-carrier protein] ligase (EC 6.2.1.66)
   note: natural substrates, generic, protein
   ids: MetaCyc RXN-19459
109. L-cysteine + [PchE non-ribosomal peptide synthase] + ATP = L-cysteinyl-[PchE non-ribosomal peptide synthase] + AMP + diphosphate
   enzyme: L-cysteine-[L-cysteinyl-carrier protein] ligase (EC 6.2.1.69)
   note: natural substrates, generic, protein
   ids: MetaCyc RXN-19465
110. L-cysteine + [PchF non-ribosomal peptide synthase protein] + ATP = L-cysteinyl-[PchF non-ribosomal peptide synthase] + AMP + diphosphate
   enzyme: L-cysteine-[L-cysteinyl-carrier protein] ligase (EC 6.2.1.69)
   note: natural substrates, generic, protein
   ids: MetaCyc RXN-19468
111. salicylate + [PchE non-ribosomal peptide synthase] + ATP = salicyl-[PchE non-ribosomal peptide synthase] + AMP + diphosphate
   enzyme: salicylate-[aryl-carrier protein] ligase (EC 6.2.1.61)
   note: natural substrates, generic, protein
   ids: MetaCyc RXN-19470
112. L-serine + holo-[EntF L-seryl-carrier protein] + ATP = seryl-[EntF L-seryl-carrier protein] + AMP + diphosphate
   enzyme: L-serine-[L-seryl-carrier protein] ligase (EC 6.2.1.72)
   note: natural substrates, protein
   ids: MetaCyc RXN-19474
113. L-alanine + AmbB non-ribosomal peptide synthase + ATP = L-alanyl-[AmbB non-ribosomal peptide synthase] + AMP + diphosphate
   enzyme: L-alanine---[L-alanyl-carrier protein] ligase (EC 6.2.1.67)
   note: natural substrates, generic, protein
   ids: MetaCyc RXN-19479
114. L-alanine + PhsB non-ribosomal peptide synthase + ATP = L-alanyl-[PhsB non-ribosomal peptide synthase] + AMP + diphosphate
   enzyme: L-alanine---[L-alanyl-carrier protein] ligase (EC 6.2.1.67)
   note: natural substrates, generic, protein
   ids: MetaCyc RXN-19481
115. L-glutamate + ambE non-ribosomal peptide synthase + ATP = L-glutamyl-[ambE non-ribosomal peptide synthase] + AMP + diphosphate
   enzyme: L-glutamate---[L-glutamyl-carrier protein] ligase (EC 6.2.1.68)
   note: natural substrates, generic, protein
   ids: MetaCyc RXN-19485
116. ATP + coenzyme A + pseudomonate C = pseudomonoyl-CoA C + AMP + diphosphate
   enzyme: marinolic acid-CoA ligase (EC 6.2.1.60)
   note: natural substrates
   ids: MetaCyc RXN-19842
117. medium chain fatty acid + coenzyme A + ATP = medium-chain fatty acyl-CoA + AMP + diphosphate
   enzyme: medium-chain acyl-CoA ligase (EC 6.2.1.2)
   note: natural substrates, generic
   ids: MetaCyc RXN-19957
118. short-chain 2,3,4-saturated fatty acid + coenzyme A + ATP = short-chain 2,3,4-saturated fatty acyl CoA + diphosphate + AMP
   enzyme: medium-chain acyl-CoA ligase (EC 6.2.1.2)
   note: natural substrates, generic
   ids: MetaCyc RXN-19958
119. medium-chain 2,3,4-saturated fatty acid + coenzyme A + ATP = medium-chain 2,3,4-saturated fatty acyl CoA + diphosphate + AMP
   enzyme: medium-chain acyl-CoA ligase (EC 6.2.1.2)
   note: natural substrates, generic
   ids: MetaCyc RXN-19959
120. long-chain 2,3,4-saturated fatty acid + coenzyme A + ATP = long-chain 2,3,4-saturated fatty acyl CoA + diphosphate + AMP
   enzyme: long-chain-fatty-acid-CoA ligase (EC 6.2.1.3)
   note: natural substrates, generic
   ids: MetaCyc RXN-19960
121. very-long-chain 2,3,4-saturated fatty acid + coenzyme A + ATP = very-long-chain 2,3,4-saturated fatty acyl CoA + diphosphate + AMP
   enzyme:  (EC 6.2.1)
   note: natural substrates, generic
   ids: MetaCyc RXN-19961
122. 30-hydroxytriacontanoate + ATP + coenzyme A = 30-hydroxytriacontanoyl-CoA + AMP + diphosphate
   enzyme:  (EC 6.2.1.M34)
   note: natural substrates
   ids: MetaCyc RXN-20354
123. 8-phenyloctanoate + ATP + coenzyme A = 8-phenyloctanoyl-CoA + AMP + diphosphate
   enzyme:  (EC 6.2.1)
   note: natural substrates
   ids: MetaCyc RXN-20888
124. phenylalkanoate + ATP + coenzyme A = phenylalkanoyl-CoA + AMP + diphosphate
   enzyme:  (EC 6.2.1)
   note: natural substrates, generic
   ids: MetaCyc RXN-20889
125. 4-phenylbutanoate + ATP + coenzyme A = 4-phenylbutanoyl-Coa + AMP + diphosphate
   enzyme:  (EC 6.2.1)
   note: natural substrates
   ids: MetaCyc RXN-20890
126. 10-phenyldecanoate + ATP + coenzyme A = 8-phenyldecanoyl-CoA + AMP + diphosphate
   enzyme:  (EC 6.2.1)
   note: natural substrates
   ids: MetaCyc RXN-20891
127. ATP + L-phenylalanine + holo-[L-phenylalanyl-carrier protein] = phenylalanyl-[L-phenylalanyl-carrier protein] + AMP + diphosphate
   enzyme:  (EC 6.2.1)
   note: natural substrates, protein
   ids: MetaCyc RXN-21099
128. L-alanine + holo [ClbB polyketide synthase] + ATP = L-alanyl-[ClbB polyketide synthase] + AMP + diphosphate
   enzyme: L-alanine---[L-alanyl-carrier protein] ligase (EC 6.2.1.67)
   note: natural substrates, generic, polymer, protein
   ids: MetaCyc RXN-21145
129. ATP + L-asparagine + holo [ClbN polyketide synthase] = AMP + diphosphate + L-asparaginyl-[ClbN polyketide synthase]
   enzyme:  (EC 6.2.1)
   note: natural substrates, generic, polymer, protein
   ids: MetaCyc RXN-21146
130. ATP + S-adenosyl-L-methionine + holo [ClbH non-ribosomal peptide synthase] = AMP + diphosphate + S-adenosyl-L-methionyl-[ClbH non-ribosomal peptide synthase]
   enzyme:  (EC 6.2.1.M38)
   note: natural substrates, generic, protein
   ids: MetaCyc RXN-21147
131. ATP + glycine + holo [ClbJ non-ribosomal peptide synthase] = AMP + diphosphate + glycyl-[ClbJ non-ribosomal peptide synthase] + H+
   enzyme: glyine---[glycyl-carrier protein] ligase (EC 6.2.1.66)
   note: natural substrates, generic, protein
   ids: MetaCyc RXN-21148
132. ATP + L-cysteine + holo [ClbJ non-ribosomal peptide synthase] = AMP + diphosphate + L-cysteinyl-[ClbJ non-ribosomal peptide synthase]
   enzyme: L-cysteine-[L-cysteinyl-carrier protein] ligase (EC 6.2.1.69)
   note: natural substrates, generic, protein
   ids: MetaCyc RXN-21149
133. ATP + L-cysteine + holo [ClbK polyketide synthase] = AMP + diphosphate + L-cysteinyl-[ClbK polyketide synthase]
   enzyme: L-cysteine-[L-cysteinyl-carrier protein] ligase (EC 6.2.1.69)
   note: natural substrates, generic, polymer, protein
   ids: MetaCyc RXN-21150
134. (4E)-6-methylhept-4-enoate + coenzyme A + ATP = (4E)-6-methylhept-4-enoyl-CoA + ADP + phosphate
   enzyme: long-chain-fatty-acid-CoA ligase (EC 6.2.1.3)
   note: natural substrates
   ids: MetaCyc RXN-21445
135. 7-methyloctanoate + coenzyme A + ATP = 7-methyloctanoyl-CoA + ADP + phosphate
   enzyme: long-chain-fatty-acid-CoA ligase (EC 6.2.1.3)
   note: natural substrates
   ids: MetaCyc RXN-21446
136. 7-methyloct-6-enoate + coenzyme A + ATP = 7-methyloct-6-enoyl-CoA + ADP + phosphate
   enzyme: long-chain-fatty-acid-CoA ligase (EC 6.2.1.3)
   note: natural substrates
   ids: MetaCyc RXN-21447
137. 9-methyldecanoate + coenzyme A + ATP = 9-methyldecanoyl-CoA + ADP + phosphate
   enzyme: long-chain-fatty-acid-CoA ligase (EC 6.2.1.3)
   note: natural substrates
   ids: MetaCyc RXN-21448
138. (6E)-9-methyldec-6-enoate + coenzyme A + ATP = (6E)-9-methyldec-6-enoyl-CoA + ADP + phosphate
   enzyme: long-chain-fatty-acid-CoA ligase (EC 6.2.1.3)
   note: natural substrates
   ids: MetaCyc RXN-21449
139. 8-methylnonanoate + coenzyme A + ATP = 8-methylnonanoyl-coA + ADP + phosphate
   enzyme: long-chain-fatty-acid-CoA ligase (EC 6.2.1.3)
   note: natural substrates
   ids: MetaCyc RXN-21450
140. (2E)-unsaturated fatty acid + soluble [acyl-carrier protein] + ATP = (2E)-unsaturated fatty acyl-[acp] + AMP + diphosphate
   enzyme: medium-chain acyl-CoA ligase (EC 6.2.1.2)
   note: natural substrates, generic, protein
   ids: MetaCyc RXN-22671
141. (3R)-3-isocyanyl-fatty acid + soluble [acyl-carrier protein] + ATP = (3R)-3-isocyanyl-fatty acyl-[acp] + AMP + diphosphate
   enzyme: medium-chain acyl-CoA ligase (EC 6.2.1.2)
   note: natural substrates, generic, protein
   ids: MetaCyc RXN-22676
142. L-tyrosine + holo-[L-tyrosyl-carrier protein] + ATP = L-tyrosyl-[L-tyrosyl-carrier protein] + AMP + diphosphate
   enzyme:  (EC 6.2.1.M39)
   note: natural substrates, protein
   ids: MetaCyc RXN-23087
143. L-proline + holo-[CloN5 prolyl-carrier protein] + ATP = L-prolyl-[CloN5 prolyl-carrier protein] + AMP + diphosphate
   enzyme: L-proline-[L-prolyl-carrier protein] ligase (EC 6.2.1.53)
   note: natural substrates, protein
   ids: MetaCyc RXN-23156
144. (2R)-2,4-dihydroxybutanoate + coenzyme A + ATP = (2R)-2,4-dihydroxybutanoyl-CoA + AMP + diphosphate
   enzyme:  (EC 6.2.1)
   note: natural substrates
   ids: MetaCyc RXN-23226
145. D-glutamate + holo-[D-glutamyl-carrier protein] + ATP = D-glutamyl-[D-glutamyl-carrier protein] + AMP + diphosphate
   enzyme:  (EC 6.2.1.M41)
   note: natural substrates, protein
   ids: MetaCyc RXN-23282
146. L-alanine + [SulM alanyl-carrier protein domain] + ATP = L-alanyl-[SulM alanyl-carrier protein domain] + AMP + diphosphate
   enzyme: L-alanine---[L-alanyl-carrier protein] ligase (EC 6.2.1.67)
   note: natural substrates, protein
   ids: MetaCyc RXN-23283
147. L-2,3-diaminopropanoate + [SulM alanyl-carrier protein domain] + ATP = L-2,3-diaminopropanoyl-[SulM L-2,3-diaminopropanoate-carrier protein domain] + AMP + diphosphate
   enzyme:  (EC 6.2.1.M42)
   note: natural substrates, protein
   ids: MetaCyc RXN-23289
148. L-lysine + holo-[MxcG non-ribosomal peptide synthase] + ATP = L-lysyl-[MxcG non-ribosomal peptide synthase] + AMP + diphosphate
   enzyme:  (EC 6.2.1.an)
   note: natural substrates, generic, protein
   ids: MetaCyc RXN-23309
149. 2,3-dihydroxybenzoate + holo-[MxcF aryl-carrier protein] + ATP = 2,3-dihydroxybenzoyl-[MxcF aryl-carrier protein] + AMP + diphosphate
   enzyme: 2,3-dihydroxybenzoate-[aryl-carrier protein] ligase (EC 6.2.1.71)
   note: natural substrates, generic, protein
   ids: MetaCyc RXN-23311
150. holo-[L-seryl-carrier protein ClbE] + L-serine + ATP = L-seryl-[L-seryl-carrier protein ClbE] + AMP + diphosphate
   enzyme: L-serine-[L-seryl-carrier protein] ligase (EC 6.2.1.72)
   note: natural substrates, protein
   ids: MetaCyc RXN-23365
151. 4-guanidinobutanoate + coenzyme A + ATP = 4-guanidinobutanoyl-CoA + ADP + phosphate
   enzyme:  (EC 6.2.1)
   note: natural substrates
   ids: MetaCyc RXN-23385
152. 3-amino-5-hydroxybenzoate + ATP + ansamycin polyketide synthase = 3-amino-5-hydroxybenzoyl-[ansamycin polyketide synthase] + AMP + diphosphate
   enzyme: 3-amino-5-hydroxybenzoate-[acyl-carrier protein] ligase (EC 6.2.1.74)
   note: natural substrates, generic, polymer, protein
   ids: MetaCyc RXN-9593
153. ATP + soluble [acyl-carrier protein] + 2,3,4-saturated fatty acid = 2,3,4-saturated fatty acyl-[acp] + AMP + diphosphate
   enzyme:  (EC 6.2.1)
   note: natural substrates, generic, protein
   ids: MetaCyc RXN0-5513
154. cis-vaccenate + ATP + coenzyme A + H+ = cis-vaccenoyl-CoA + AMP + diphosphate + H+
   enzyme: long-chain-fatty-acid-CoA ligase (EC 6.2.1.3)
   note: natural substrates
   ids: MetaCyc RXN0-7238
155. 2,3,4-saturated fatty acid + ATP + coenzyme A + H+ = 2,3,4-saturated fatty acyl CoA + AMP + diphosphate + H+
   enzyme: long-chain-fatty-acid-CoA ligase (EC 6.2.1.3)
   note: This reaction models vectorial import of exogenous LCFA by membrane-associated acyl-CoA synthetases, as described in |CITS: [12034706]| and |CITS: [12966144]|. Fatty acids must partition into the membrane and flip prior to extraction by acyl-CoA synthetases, resulting in a requirement for an energized membrane |CITS: [10328825]|.; natural substrates, generic
   ids: MetaCyc TRANS-RXN0-623
156. NTP + a carboxylate + CoA = NDP + phosphate + an acyl-CoA
   enzyme: carboxylic acid-CoA ligase (NDP-forming) (EC 6.2.1.B11)
   note: natural substrates, generic
   ids: BRENDA BR50902
157. GTP + octanoate + CoA = GDP + phosphate + octanoyl-CoA
   enzyme: carboxylic acid-CoA ligase (GDP-forming) (EC 6.2.1.10)
   note: natural substrates
   ids: BRENDA BR61
158. dATP + acetate + CoA = dAMP + diphosphate + acetyl-CoA
   enzyme: acetate-CoA ligase (EC 6.2.1.1)
   note: natural substrates
   ids: BRENDA BS13
159. ATP + L-glutamate = diphosphate + (L-alanyl)adenylate
   enzyme: L-alanine---[L-alanyl-carrier protein] ligase (EC 6.2.1.67)
   note: natural substrates
   ids: BRENDA BS458545
160. ATP + L-glutamate + BtrI acyl-carrier protein = ADP + phosphate + L-glutamyl-[BtrI acyl-carrier protein]
   enzyme: [butirosin acyl-carrier protein]-L-glutamate ligase (EC 6.2.1.39)
   note: natural substrates, protein
   ids: BRENDA BR50212
161. ATP + L-glutamate + 4-amino butanoyl-[BtrI acyl-carrier protein] = ADP + phosphate + 4-(gamma-L-glutamylamino)butanoyl-[BtrI acyl-carrier protein]
   enzyme: [butirosin acyl-carrier protein]-L-glutamate ligase (EC 6.2.1.39)
   note: natural substrates, protein
   ids: BRENDA BR50213
162. ATP + 2-succinylbenzoate + CoA = ADP + phosphate + 2-succinylbenzoyl-CoA
   enzyme: O-succinylbenzoate-CoA ligase (ADP-forming) (EC 6.2.1.B1)
   note: natural substrates
   ids: BRENDA BR48394
163. ATP + 2-(imidazol-4-yl)acetate + CoA = ADP + phosphate + 2-(imidazol-4-yl)acetyl-CoA
   enzyme: acetate-CoA ligase (ADP-forming) (EC 6.2.1.13); 2-(imidazol-4-yl)acetate-CoA ligase (EC 6.2.1.B10)
   note: natural substrates
   ids: BRENDA BR50901
164. CheY + acetyl-CoA + ATP = acetyl-CheY + CoA + AMP + diphosphate
   enzyme: acetate-CoA ligase (EC 6.2.1.1)
   note: natural substrates
   ids: BRENDA BS398836
165. ATP + (R)-ibuprofen + CoA = AMP + diphosphate + (R)-ibuprofenoyl-CoA
   enzyme: long-chain-fatty-acid-CoA ligase (EC 6.2.1.3)
   note: natural substrates
   ids: BRENDA BS369019
166. ATP + 2-fluorobenzoate + CoA = AMP + diphosphate + 2-fluorobenzoyl-CoA
   enzyme: benzoate-CoA ligase (EC 6.2.1.25); anthranilate-CoA ligase (EC 6.2.1.32)
   note: natural substrates
   ids: BRENDA BS250
167. ATP + 3-oxocholest-4-en-26-oate + CoA = AMP + diphosphate + 3-oxocholest-4-en-26-oyl-CoA
   enzyme: 3-oxocholest-4-en-26-oate-CoA ligase (EC 6.2.1.42)
   note: natural substrates
   ids: BRENDA BS429189
168. ATP + [SAMP1]-Gly-Gly + [protein]-L-lysine = AMP + diphosphate + N6-[[SAMP1]-Gly-Gly]-[[protein]-L-lysine]
   enzyme: E1 SAMP-activating enzyme (EC 6.2.1.55)
   note: natural substrates, protein
   ids: BRENDA BS429203
169. ATP + [SAMP2]-Gly-Gly + [protein]-L-lysine = AMP + diphosphate + N6-[[SAMP2]-Gly-Gly]-[[protein]-L-lysine]
   enzyme: E1 SAMP-activating enzyme (EC 6.2.1.55)
   note: natural substrates, protein
   ids: BRENDA BS429204
170. ATP + [SAMP3]-Gly-Gly + [protein]-L-lysine = AMP + diphosphate + N6-[[SAMP3]-Gly-Gly]-[[protein]-L-lysine]
   enzyme: E1 SAMP-activating enzyme (EC 6.2.1.55)
   note: natural substrates, protein
   ids: BRENDA BS429205
171. ATP + L-allo-isoleucine + holo-[CmaA peptidyl-carrier protein] = AMP + diphosphate + L-allo-isoleucyl-[CmaA peptidyl-carrier protein]
   enzyme: L-allo-isoleucine-holo-[CmaA peptidyl-carrier protein] ligase (EC 6.2.1.46)
   note: natural substrates
   ids: BRENDA BR51254
172. ATP + [SAMP]-Gly-Gly + [E1 SAMP-activating enzyme]-L-cysteine = S-[[SAMP]-Gly-Gly]-[[E1 SAMP-activating enzyme]-L-cysteine] + AMP + diphosphate
   enzyme: E1 SAMP-activating enzyme (EC 6.2.1.55)
   note: natural substrates, generic
   ids: BRENDA BR51266
173. ATP + a pseudomonic acid + CoA = AMP + diphosphate + a pseuodomonoyl-CoA
   enzyme: marinolic acid-CoA ligase (EC 6.2.1.60)
   note: natural substrates, generic
   ids: BRENDA BR52958
174. ATP + pseudomonic acid C + CoA = AMP + diphosphate + pseudomonoyl C-CoA
   enzyme: marinolic acid-CoA ligase (EC 6.2.1.60)
   note: natural substrates
   ids: BRENDA BS448475
175. ATP + pseudomonic acid A + CoA = AMP + diphosphate + pseuodomonoyl A-CoA
   enzyme: marinolic acid-CoA ligase (EC 6.2.1.60)
   note: natural substrates
   ids: BRENDA BS448474
176. ATP + 2,3-dihydroxybenzoate + holo-[aryl-carrier protein EntB] = AMP + diphosphate + 2,3-dihydroxybenzoyl-[aryl-carrier protein EntB]
   enzyme: 2,3-dihydroxybenzoate-[aryl-carrier protein] ligase (EC 6.2.1.71)
   note: natural substrates
   ids: BRENDA BS458502
177. Photinus luciferin + O2 + ATP = oxidized Photinus luciferin + CO2 + H2O + AMP + diphosphate + hv
   enzyme: long-chain-fatty-acid-CoA ligase (EC 6.2.1.3)
   note: natural substrates, generic
   ids: BRENDA BS319440
178. ATP + a long-chain carboxylate + CoA = AMP + diphosphate + an acyl-CoA
   enzyme: long-chain-fatty-acid-CoA ligase (EC 6.2.1.3)
   note: natural substrates, generic
   ids: BRENDA BS442294
179. ATP + acylate + CoA = AMP + diphosphate + acyl-CoA
   enzyme: long-chain-fatty-acid-CoA ligase (EC 6.2.1.3)
   note: natural substrates, generic
   ids: BRENDA BS415599
180. 12-oxo-phytodienoate + CoA + ATP = 12-oxo-phytodienoyl-CoA + AMP + diphosphate
   enzyme: OPC-8:CoA ligase (EC 6.2.1.B3)
   note: natural substrates
   ids: BRENDA BS427268
181. 3-oxo-2-(2'-[Z]-pentenyl)cyclopentane-1-hexanoic acid + CoA + ATP = 3-oxo-2-(2'-[Z]-pentenyl)cyclopentane-1-hexanoyl-CoA + AMP + diphosphate
   enzyme: long-chain-fatty-acid-CoA ligase (EC 6.2.1.3); OPC-8:CoA ligase (EC 6.2.1.B3)
   note: natural substrates
   ids: BRENDA BR50728
182. ATP + L-allo-isoleucine + [CmaA -protein-T-domain]-4'-phosphopantetheine = AMP + diphosphate + S-L-allo-isoleucyl-[CmaA-protein-T-domain]-4'-phosphopantetheine
   enzyme: L-allo-isoleucine-holo-[CmaA peptidyl-carrier protein] ligase (EC 6.2.1.46)
   note: natural substrates, generic, protein
   ids: BRENDA BS429196
183. ATP + L-allo-isoleucine + holo-[CmaA peptidyl-carrier protein] = AMP + diphosphate + L-allo-isoleucyl-S-[CmaA peptidyl-carrier protein]
   enzyme: L-allo-isoleucine-holo-[CmaA peptidyl-carrier protein] ligase (EC 6.2.1.46)
   note: natural substrates, generic
   ids: BRENDA BS432706
184. ATP + ubiquitin + [E1 ubiquitin-activating enzyme]-L-cysteine = AMP + diphosphate + S-ubiquitinyl-[E1 ubiquitin-activating enzyme]-L-cysteine
   enzyme: E1 ubiquitin-activating enzyme (EC 6.2.1.45)
   note: natural substrates
   ids: BRENDA BR48859
185. ATP + [SAMP1]-Gly-Gly + [UbaA]-L-cysteine = AMP + diphosphate + N6-[[SAMP1]-Gly-Gly]-[[UbaA]-L-cysteine]
   enzyme: E1 SAMP-activating enzyme (EC 6.2.1.55)
   note: natural substrates
   ids: BRENDA BS442318
186. ATP + [SAMP2]-Gly-Gly + [UbaA]-L-cysteine = AMP + diphosphate + N6-[[SAMP2]-Gly-Gly]-[[UbaA]-L-cysteine]
   enzyme: E1 SAMP-activating enzyme (EC 6.2.1.55)
   note: natural substrates
   ids: BRENDA BS442319
187. ATP + [SAMP3]-Gly-Gly + [UbaA]-L-cysteine = AMP + diphosphate + N6-[[SAMP3]-Gly-Gly]-[[UbaA]-L-cysteine]
   enzyme: E1 SAMP-activating enzyme (EC 6.2.1.55)
   note: natural substrates
   ids: BRENDA BS442320
188. ATP + a long-chain fatty acid + holo-[mycocerosate synthase] = AMP + diphosphate + a long-chain acyl-[mycocerosate synthase]
   enzyme: long-chain fatty acid adenylyltransferase FadD28 (EC 6.2.1.49)
   note: natural substrates, generic
   ids: BRENDA BR51892
189. ATP + L-proline + holo-[L-prolyl-carrier protein] = AMP + diphosphate + L-prolyl-[L-prolyl-carrier protein]
   enzyme: L-proline-[L-prolyl-carrier protein] ligase (EC 6.2.1.53)
   note: natural substrates
   ids: BRENDA BR52377
190. ATP + a long-chain fatty acid + LipD = AMP + diphosphate + a long-chain acyl-LipD
   enzyme: long-chain-fatty-acid-[acyl-carrier-protein] ligase (EC 6.2.1.20)
   note: natural substrates, generic
   ids: BRENDA BS442298
191. ATP + salicylate + holo-[non-ribosomal peptide synthase] = AMP + diphosphate + salicyl-[non-ribosomal peptide synthase]
   enzyme: salicylate-[aryl-carrier protein] ligase (EC 6.2.1.61)
   note: natural substrates, generic
   ids: BRENDA BR53007
192. ATP + [NEDD8 protein] + [E1 NEDD8-activating enzyme]-L-cysteine = AMP + diphosphate + [E1 NEDD8-activating enzyme]-S-[NEDD8 protein]-yl-L-cysteine
   enzyme: E1 NEDD8-activating enzyme (EC 6.2.1.64)
   note: natural substrates
   ids: BRENDA BR53091
193. ATP + [NEDD8 protein] + [E1 NEDD8-activating enzyme]-L-cysteine = AMP + diphosphate + [UBC12]-S-[NEDD8 protein]-yl-L-cysteine
   enzyme: E1 NEDD8-activating enzyme (EC 6.2.1.64)
   note: natural substrates
   ids: BRENDA BS454353
194. ATP + L-glutamate + holo-[L-alanyl-carrier protein] = AMP + diphosphate + L-alanyl-[L-alanyl-carrier protein]
   enzyme: L-alanine---[L-alanyl-carrier protein] ligase (EC 6.2.1.67)
   note: natural substrates
   ids: BRENDA BS458542
195. ATP + o-succinyl-1-benzoate + CoA = AMP + diphosphate + o-succinyl-1-benzoyl-CoA
   enzyme: long-chain-fatty-acid-CoA ligase (EC 6.2.1.3)
   note: natural substrates
   ids: BRENDA BS398789
196. 3-oxo-2-(2'-[Z]-pentenyl)cyclopentane-1-octanoate + ATP = 3-oxo-2-(2'-[Z]-pentenyl)cyclopentane-1-octanoyl-CoA + AMP + diphosphate
   enzyme: OPC-8:CoA ligase (EC 6.2.1.B3)
   note: natural substrates
   ids: BRENDA BS427306
197. ATP + glycine + [acyl-carrier protein Bsr0959] = AMP + diphosphate + glycyl-[acyl-carrier protein] + AMP + diphosphate
   enzyme: glycine:[acyl-carrier protein] ligase (AMP forming) (EC 6.2.1.B4)
   note: natural substrates, generic, protein
   ids: BRENDA BS407142
198. ATP + glycine + [acyl-carrier protein Blr6284] = AMP + diphosphate + glycyl-[acyl-carrier protein Blr6284] + AMP + diphosphate
   enzyme: glycine:[acyl-carrier protein] ligase (AMP forming) (EC 6.2.1.B4)
   note: natural substrates, generic, protein
   ids: BRENDA BS407141
199. ATP + L-alanine + an [acyl-carrier protein] = AMP + diphosphate + an L-alanyl-[acyl-carrier protein]
   enzyme: L-alanine:[acyl-carrier protein] ligase (AMP forming) (EC 6.2.1.B5)
   note: natural substrates, protein
   ids: BRENDA BR49267
200. ATP + L-alanine + [acyl-carrier protein Atu2571] = AMP + diphosphate + L-alanyl-[acyl-carrier protein Atu2571]
   enzyme: L-alanine:[acyl-carrier protein] ligase (AMP forming) (EC 6.2.1.B5)
   note: natural substrates, generic, protein
   ids: BRENDA BS407144
201. [SAMP]-Gly-Gly-AMP + [E1 SAMP-activating enzyme]-L-cysteine = S-[[SAMP]-Gly-Gly]-[[E1 SAMP-activating enzyme]-L-cysteine] + AMP
   enzyme: E1 SAMP-activating enzyme (EC 6.2.1.55)
   note: natural substrates, generic
   ids: BRENDA BR51268
202. (2,3-dihydroxybenzoyl)adenylate + holo-[aryl-carrier protein EntB] = AMP + 2,3-dihydroxybenzoyl-[aryl-carrier protein EntB]
   enzyme: 2,3-dihydroxybenzoate-[aryl-carrier protein] ligase (EC 6.2.1.71)
   note: natural substrates
   ids: BRENDA BS458384
203. a long-chain acyl-adenylate ester + holo-[mycocerosate synthase] = AMP + a long-chain acyl-[mycocerosate synthase]
   enzyme: long-chain fatty acid adenylyltransferase FadD28 (EC 6.2.1.49)
   note: natural substrates
   ids: BRENDA BR52066
204. (L-prolyl)adenylate + holo-[L-prolyl-carrier protein] = AMP + L-prolyl-[L-prolyl-carrier protein]
   enzyme: L-proline-[L-prolyl-carrier protein] ligase (EC 6.2.1.53)
   note: natural substrates
   ids: BRENDA BR52379
205. (salicyl)adenylate + holo-[non-ribosomal peptide synthase] = AMP + salicyl-[non-ribosomal peptide synthase]
   enzyme: salicylate-[aryl-carrier protein] ligase (EC 6.2.1.61)
   note: natural substrates, generic
   ids: BRENDA BR53009